Biosynthetic pathway towards merochlorin A (1) and B (2)
PMC4226426
